ylbH - Bacillales
Bacillales, RegPrecise 3

Regulator family: RF00516
Regulator type: RNA regulatory element
Genomes: Oceanobacillus iheyensis HTE831 (2 genes); Bacillus subtilis subsp. subtilis str. 168 (2 genes); Bacillus cereus ATCC 14579 (2 genes); Geobacillus kaustophilus HTA426 (2 genes); Bacillus halodurans C-125 (2 genes); Bacillus licheniformis DSM 13 (2 genes); Bacillus pumilus SAFR-032 (2 genes); Paenibacillus sp. JDR-2 (2 genes); Bacillus amyloliquefaciens FZB42 (2 genes); Anoxybacillus flavithermus WK1 (2 genes)

Regulated gene orthologs, most conserved first:
- ylbH (Ribosomal RNA small subunit methyltransferase D (EC 2.1.1.-)): 10 of 10 genomes (OB1450, BSU15010, BC3930, GK1098, BH2590, BLi01718, BPUM_1394, Pjdr2_3502, RBAM_014870, Aflv_1851)
- coaD (Phosphopantetheine adenylyltransferase (EC 2.7.7.3)): 10 of 10 genomes (OB1451, BSU15020, BC3929, GK1099, BH2589, BLi01719, BPUM_1395, Pjdr2_3501, RBAM_014880, Aflv_1850)
